A compound

Properties:
  Formula: CH3OR

Reactions:
  this compound + NAD+ <=> Aldehyde + NADH + H+ (R00623, EC 1.1.1.1, 1.1.1.71)
  this compound + NADP+ <=> Aldehyde + NADPH + H+ (R00625, EC 1.1.1.2, 1.1.1.71)
  this compound + Oxygen <=> Aldehyde + Hydrogen peroxide (R00637, EC 1.1.3.13)
  this compound + Acceptor <=> Aldehyde + Reduced acceptor (R00639, EC 1.1.99.20)
  Alkane + 2 Reduced rubredoxin + Oxygen + 2 H+ <=> 2 Oxidized rubredoxin + this compound + H2O (R02281, EC 1.14.15.3)
  1-Haloalkane + H2O <=> this compound + Halide (R02337, EC 3.8.1.5)
  Long-chain acyl-CoA + 2 NADPH + 2 H+ <=> this compound + 2 NADP+ + CoA (R09470, EC 1.2.1.84)
  this compound + 2 Oxidized azurin <=> Aldehyde + 2 Reduced azurin + 2 H+ (R09480, EC 1.1.9.1)
  this compound + 2 Ferricytochrome cL <=> Aldehyde + 2 Ferrocytochrome cL + 2 H+ (R10713, EC 1.1.2.7)
  Long-chain aldehyde <=> this compound (R13458)

Pathways:
  Fatty acid degradation (map00071)

Name of this compound: Primary alcohol
KEGG compound C00226
Also called: 1-Alcohol

Comment:
  Generic compound in reaction hierarchy

Cross-references:
  PubChem: 3526
  ChEBI: 15734
